L-arginine biosynthesis in Nostoc ellipsosporum

Class: Amino-acid biosynthesis

Sub-pathway: N(2)-acetyl-L-ornithine from L-glutamate
Step 3 of 4: N-acetyl-gamma-glutamyl-phosphate reductase, gene argC, UniProt O87890, EC 1.2.1.38
  N-acetyl-L-glutamate 5-semialdehyde + phosphate + NADP(+) = N-acetyl-L-glutamyl 5-phosphate + NADPH + H(+) [RHEA:21588]
  Location: Cytoplasm
  Function: Catalyzes the NADPH-dependent reduction of N-acetyl-5-glutamyl phosphate to yield N-acetyl-L-glutamate 5-semialdehyde.
  Evidence for the pathway: by sequence model
